IKAROS family zinc finger 2 (Helios) (gene IKZF2, UniProt A0JNA9, BMDBP01670)

Organism: Bos taurus
Type: enzyme
General function: Involved in nucleic acid binding

Associated metabolites
trans-Aconitic acid; Zinc